ARRY-520
Type: chemical
Organism: Homo sapiens
Identifier: CID:44224257

Targets:
ARRY-520 (chemical) down-regulates KIF11 by chemical inhibition. Other